Caption: The scheme illustrates the key metabolic modifications that have enhanced riboflavin production efficiency in C. famata and A. gossypii. Pathways and modifications are color-coded for clarity: the pentose phosphate pathway is highlighted in blue, alterations in glycine synthesis are shown in purple, and the de novo purine synthesis pathway is marked in beige. All genes written in an oval shape refer to modifications carried out in the yeast C. famata, while those shown in a rectangle refer to modifications in A. gossypii. A red marker indicates modifications intended to inhibit the pathway. The diagram also highlights the riboflavin biosynthetic pathway, detailing each step along with the corresponding genes (RIB) involved in C. famata and A. gossypii. This comprehensive representation allows for a clear comparison of the genetic and enzymatic contributions at each step of the pathway in these two species. The green arrow indicates activation by the product of the SEF1 gene, the structural gene RIB1 involved in riboflavin biosynthesis. Similarly, the SEF1 product activates the structural genes RIB3, RIB5, RIB6, and RIB7 but not RIB2 (S. Romanov, O. Lyzak, A. Sibirny, K. Dmytruk, unpublished)
Paper: Regulation of Riboflavin Biosynthesis in Microorganisms and Construction of the Advanced Overproducers of This Vitamin. Justyna Ruchala, et al. Int J Mol Sci. 2025 Jul;26(13). PMC12542839, F5
Pathway figure: Scheme illustrates the key metabolic modifications that have enhanced riboflavin production efficiency in C
